Relations between molecules in a Homo sapiens pathway from PathBank.
These relations were computed from reaction records, so a cited paper may support only one of the underlying steps.

- CHKA catalyses a step that precedes the step catalysed by PCYT1A [PMID 7918629, 9593753, 17007874, 19915674].
- PCYT2 catalyses a step that precedes the step catalysed by CEPT1 [PMID 226153, 9083101, 10191259, 10893425, 12216837, 12221122 and 2 more].
- Phosphatidylserine is consumed under control of PISD.
- choline is consumed under control of CHKA [PMID 17007874, 19915674].
- Each of S-adenosyl-L-methionine, phosphatidyl-N-methylethanolamine, phosphatidylethanolamine, phosphatidyl-N,N-dimethylethanolamine is consumed under control of PEMT.
- ethanolamine is consumed under control of CHKA [PMID 11044454, 19915674].
- CDP-choline is consumed under control of CEPT1 [PMID 10191259, 10893425, 12216837, 12221122].
- CDP-ethanolamine is consumed under control of CEPT1.
- O-phosphoethanolamine is consumed under control of PCYT2 [PMID 9083101, 18583706].
- CTP is consumed under control of PCYT1A, PCYT2.
- 1,2-diacyl-sn-glycerol is consumed under control of CEPT1 [PMID 10191259, 10893425, 12216837, 12221122, 17132865].
- phosphocholine is consumed under control of PCYT1A.
- Phosphatidylserine is used to produce phosphatidylethanolamine.
- choline is used to produce phosphocholine.
- S-adenosyl-L-methionine is used to produce phosphatidyl-N-methylethanolamine, phosphatidylcholine; S-adenosyl-L-homocysteine [PMID 1528988, 1594447, 1847521, 1965190, 2001229, 2403362 and 29 more]; phosphatidyl-N,N-dimethylethanolamine [PMID 12431977].
- phosphatidyl-N-methylethanolamine is used to produce S-adenosyl-L-homocysteine, phosphatidyl-N,N-dimethylethanolamine [PMID 12431977].
- ethanolamine is used to produce O-phosphoethanolamine [PMID 11044454, 19915674].
- phosphatidylethanolamine is used to produce phosphatidyl-N-methylethanolamine; S-adenosyl-L-homocysteine [PMID 9989271].
- CDP-choline is used to produce cytidine 5'-monophosphate, phosphatidylcholine.
- CDP-ethanolamine is used to produce cytidine 5'-monophosphate, phosphatidylethanolamine.
- phosphatidyl-N,N-dimethylethanolamine is used to produce S-adenosyl-L-homocysteine [PMID 12431977]; phosphatidylcholine.
- O-phosphoethanolamine is used to produce CDP-ethanolamine.
- CTP is used to produce CDP-choline, CDP-ethanolamine.
- 1,2-diacyl-sn-glycerol is used to produce phosphatidylethanolamine [PMID 10191259, 12221122]; cytidine 5'-monophosphate, phosphatidylcholine.
- phosphocholine is used to produce CDP-choline.
- CEPT1 controls production of phosphatidylethanolamine [PMID 10191259, 12221122]; cytidine 5'-monophosphate, phosphatidylcholine.
- CHKA controls production of O-phosphoethanolamine [PMID 11044454, 19915674]; phosphocholine.
- PCYT1A controls production of CDP-choline [PMID 9593753].
- PCYT2 controls production of CDP-ethanolamine.
- PEMT controls production of S-adenosyl-L-homocysteine, phosphatidyl-N,N-dimethylethanolamine, phosphatidyl-N-methylethanolamine, phosphatidylcholine.
- PISD controls production of phosphatidylethanolamine [PMID 9370338, 15052331].
- S-adenosyl-L-methionine reacts with phosphatidyl-N,N-dimethylethanolamine, phosphatidyl-N-methylethanolamine [PMID 12431977]; phosphatidylethanolamine [PMID 9989271].
- CDP-choline reacts with 1,2-diacyl-sn-glycerol [PMID 10191259, 10893425, 12216837, 12221122].
- CDP-ethanolamine reacts with 1,2-diacyl-sn-glycerol.
- O-phosphoethanolamine reacts with CTP.
- CTP reacts with phosphocholine.

Genes (6): CEPT1, CHKA, PCYT1A, PCYT2, PEMT, PISD
Small molecules (16): 1,2-diacyl-sn-glycerol; CDP-choline; CDP-ethanolamine; CTP; O-phosphoethanolamine; Phosphatidylserine; S-adenosyl-L-homocysteine; S-adenosyl-L-methionine; choline; cytidine 5'-monophosphate; ethanolamine; phosphatidyl-N,N-dimethylethanolamine; phosphatidyl-N-methylethanolamine; phosphatidylcholine; phosphatidylethanolamine; phosphocholine

Pathway: Phosphatidylcholine Biosynthesis